Asparagine
Daphnia magna, Comparative Toxicogenomics Database, MeSH D001216

Effects on cell and tissue processes:
- [ammonium 2,3,3,3-tetrafluoro-2-(heptafluoropropoxy)-propanoate results in decreased asparagine biosynthetic process] which results in decreased abundance of Asparagine, in Embryo, Nonmammalian (PMID 35661729)
